Regulon: rutR regulon
Species: Escherichia coli str. K-12 substr. MG1655
Database: Abasy Atlas
Regulator gene: b1013, DNA-binding transcriptional regulator RutR

Activated targets (2):
- carB (b0033), carbamoyl phosphate synthetase, β chain: strong evidence
- carA (b0032), carbamoyl phosphate synthetase, α chain: strong evidence

Repressed targets (15):
- rutR (b1013), RutR DNA-binding transcriptional dual regulator: strong evidence
- gadW (b3515), GadW DNA-binding transcriptional dual regulator: strong evidence
- nemA (b1650), N-ethylmaleimide reductase, FMN-linked: strong evidence
- nemR (b1649), NemR DNA-binding transcriptional repressor: strong evidence
- fepB (b0592), ferric enterobactin ABC transporter - periplasmic binding protein: strong evidence
- gloA (b1651), glyoxalase I: strong evidence
- rutC (b1010), predicted aminoacrylate peracid reductase: strong evidence
- rutB (b1011), peroxyureidoacrylate / ureidoacrylate amido hydrolase: strong evidence
- rutA (b1012), pyrimidine oxygenase: strong evidence
- gadX (b3516), GadX DNA-binding transcriptional dual regulator: strong evidence
- rutF (b1007), flavin reductase: strong evidence
- rutE (b1008), predicted malonic semialdehyde reductase: strong evidence
- rutD (b1009), predicted aminoacrylate hydrolase: strong evidence
- rutG (b1006), uracil:H+ symporter RutG: strong evidence
- pdeR, cyclic di-GMP phosphodiesterase PdeR: strong evidence
